# exendin-4
Type: peptide, approved drug

Targets:
1. GLP-1 receptor [GLP1R] (agonist, selective; pIC50 9.2; human; PMID 18412318)
2. GLP-1 receptor [GLP1R] (agonist, full agonist, selective; pKi 8.7-9.0; human; PMID 15528268)